# EGFR/ERK signaling pathway
Organism: Homo sapiens
Source: CPAD, pathway

Members (3):
BAIAP2L1, ERRFI1, PNN